Causal activity model. Organism: Homo sapiens.

1. protein folding chaperone, enabled by PDIA3 (part of MHC class I peptide loading complex) [PMID 36104323]
   input: TAPBP [PMID 36104323]
   occurs in: endoplasmic reticulum [PMID 23826168]
   part of: peptide antigen assembly with MHC class I protein complex [PMID 17603487]
   directly positively regulates (+) step 2 (TAPBP protein folding chaperone)

2. protein folding chaperone, enabled by TAPBP (part of MHC class I peptide loading complex) [PMID 36104323]
   input: HLA-A [PMID 36104323]
   occurs in: endoplasmic reticulum [PMID 17947644]
   part of: peptide antigen assembly with MHC class I protein complex [PMID 10636848]
   directly positively regulates (+) step 8 (HLA-A peptide antigen binding) [PMID 17947644]

3. structural molecule activity, enabled by B2M (part of MHC class I peptide loading complex) [PMID 36104323]
   occurs in: endoplasmic reticulum [PMID 36104323]
   part of: peptide antigen assembly with MHC class I protein complex [PMID 36104323]
   directly positively regulates (+) step 8 (HLA-A peptide antigen binding)

4. peptide transmembrane transporter activity, enabled by TAP1 (part of MHC class I peptide loading complex) [PMID 17418234]
   occurs in: endoplasmic reticulum membrane [PMID 11133832]
   part of: antigen processing and presentation of endogenous peptide antigen via MHC class I [PMID 11133832]
   provides input for step 6 (ERAP1 aminopeptidase activity) [PMID 17418234]

5. peptide transmembrane transporter activity, enabled by TAP2 (part of MHC class I peptide loading complex) [PMID 7673167]
   occurs in: endoplasmic reticulum membrane [PMID 22638925]
   part of: antigen processing and presentation of endogenous peptide antigen via MHC class I [PMID 1538751]
   provides input for step 6 (ERAP1 aminopeptidase activity) [PMID 7673167]

6. aminopeptidase activity, enabled by ERAP1 [PMID 10220586]
   occurs in: endoplasmic reticulum lumen
   part of: antigen processing and presentation of endogenous peptide antigen via MHC class I [PMID 12748171]
   provides input for step 8 (HLA-A peptide antigen binding) [PMID 10220586]

7. protein-macromolecule adaptor activity, enabled by CALR (part of MHC class I peptide loading complex) [PMID 35948544]
   input: HLA-A [PMID 35948544]
   occurs in: endoplasmic reticulum [PMID 35948544]
   directly positively regulates (+) step 8 (HLA-A peptide antigen binding) [PMID 15474971]

8. peptide antigen binding, enabled by HLA-A (part of MHC class I peptide loading complex) [PMID 10435578]
   occurs in: endoplasmic reticulum [PMID 20946353]
   part of: peptide antigen assembly with MHC class I protein complex [PMID 36104323]

Gene products: B2M, CALR, ERAP1, HLA-A, PDIA3, TAP1, TAP2, TAPBP

Model: Major histocompatibility complex class I (MHC I) peptide loading (Human)